Organism: Homo sapiens

Regulation collected from pathway and interaction resources:
1. STAT6 (Signal transducer and activator of transcription 6) regulates transcription of [this gene product] [PAZAR; PMID 21828071]
2. Binding partners, no direction known: ARHGEF10L [HPRD, SPIKE; PMID 16169070, 17145710]; CDKN2C [HPRD, SPIKE; PMID 16169070, 16713569]; DR1 [BioGRID, HINT, HPRD, IntAct, Lit-BM-17, SPIKE; PMID 26771498, 8972183, 11461703, 29997244, 31467278, 33961781, 37398436, 8608938, 8670811, 18692475, 31515488, 32814053, 34819669, 15574413, 18838386, 16713569]; FEZ1 [HPRD, Lit-BM-17; PMID 16484223]; FOXH1 [HPRD, SPIKE; PMID 12471260, 16713569]; GTF2B [HuRI, IntAct; PMID 25416956, 32296183]; LMO2 [HuRI, IntAct; PMID 21516116, 25416956]; NFYB [HPRD, IntAct, SPIKE; PMID 16189514, 25416956, 16713569]; PIK3R3 [HPRD, HuRI, IntAct, SPIKE; PMID 16189514, 31515488, 32296183, 16713569]; POLE3 [HINT, HPRD, HuRI, IntAct, SPIKE; PMID 33961781, 16189514, 25416956, 32296183, 16713569]; SDCBP [HuRI, IntAct; PMID 27107012, 32296183]; TAF9 [HPRD, HuRI, IntAct, SPIKE; PMID 16189514, 16713569, 21516116, 25416956, 32296183]; TAF9B [HPRD, HuRI, IntAct, SPIKE; PMID 16189514, 25416956, 32296183, 16713569]; TBP [BioGRID, HINT, HPRD, Lit-BM-17, SPIKE; PMID 11461703, 18838386, 35271311, 15574413, 16713569]; TK1 [HPRD, SPIKE; PMID 16169070, 16713569]; TTF2 [HPRD, SPIKE; PMID 12927788, 16713569]; ZEB1 [HPRD, SPIKE; PMID 9418848, 16713569]

Intercellular roles and location: intracellular

Target: DRAP1
Identifier: Q14919
Protein name: Dr1-associated corepressor